Receptor: TAP2
Organism: Homo sapiens
Protein name: Antigen peptide transporter 2

Ligands in cell-cell communication lists:
- B2M (Beta-2-microglobulin): listed by NicheNet v2
- CALR (Calreticulin): listed by NicheNet v2